MNXR186024: reaction in the MetaNetX namespace

Reaction: 1-(11Z-octadecenoyl)-sn-glycero-3-phosphate (MNXM162884) + a cis-vaccenoyl-[acp] (MNXM726717) = PA(18:1(11Z)/18:1(11Z)) (MNXM730915) + ACP (MNXM740696)
Not balanced or not checked.

The same reaction in each source database:
- ModelSEED rxn44960: Cis-vaccenoyl-ACPs + (Z)-11-octadecenoic acylglycerol 3-phosphate = ACP + 1,2-(11Z-octadecenoyl)-sn-glycerol-3-phosphate
